Candidate Homo sapiens genes, from OCR of the figure and alias matching: NLRP3, PLCZ1, PLCG1, IL1B, PLCE1, PLCB3, PLCD4, PLCB1, PLCG2, PLCD1, PLCB2, PLCD3, PLCB4

Caption: Schematic diagram illustrating the proposed signaling pathway involved in UgU-induced NLRP3 inflammasome assembly and the following molecular events in human monocytes. UgU induces IL-1β release via the PLC/IP3/Ca2+/mitochondrial ROS pathway in human monocytes. UgU-induced Ca2+ may have a direct activating effect on NLRP3 inflammasome. PKC, cAMP, and NOX-derived ROS are not involved.
Paper: Ugonin U stimulates NLRP3 inflammasome activation and enhances inflammasome-mediated pathogen clearance. Chun-Yu Chen, et al. Redox Biol. 2017 Apr;11:263-274. PMC5198739, Fig. 9
Pathway figure: Schematic diagram illustrating the proposed signaling pathway involved in UgU-induced NLRP3 inflammasome assembly and the following molecular events in human monocytes
